Lipopolysaccharide biosynthesis in Burkholderia orbicola (strain MC0-3)

Class: Bacterial outer membrane biogenesis

Member: 2-dehydro-3-deoxyphosphooctonate aldolase, gene kdsA (Bcenmc03_2126), UniProt B1JUY7, EC 2.5.1.55
  D-arabinose 5-phosphate + phosphoenolpyruvate + H2O = 3-deoxy-alpha-D-manno-2-octulosonate-8-phosphate + phosphate [RHEA:14053]
  Location: Cytoplasm
  Evidence for the pathway: by sequence model
Member: 3-deoxy-manno-octulosonate cytidylyltransferase, gene kdsB (Bcenmc03_2571), UniProt B1JXF7, EC 2.7.7.38
  3-deoxy-alpha-D-manno-oct-2-ulosonate + CTP = CMP-3-deoxy-beta-D-manno-octulosonate + diphosphate [RHEA:23448]
  Location: Cytoplasm
  Function: Activates KDO (a required 8-carbon sugar) for incorporation into bacterial lipopolysaccharide in Gram-negative bacteria.
  Evidence for the pathway: by sequence model
